VENTX: pathway-derived functional interactions
Reactome functional interaction network. Organism: Homo sapiens.

VENTX inhibits (-) and is acted on by [activation, inhibition, shared input] CTNNB1.
VENTX inhibits (-) and is acted on by [activation, inhibition] ANAPC1, ANAPC10, ANAPC11, ANAPC15, ANAPC16, ANAPC2, ANAPC4, ANAPC5, ANAPC7, CDC16, CDC23, CDC26, CDC27, CEBPB, FZR1, NFKB1, RELA, UBE2C, UBE2D1, UBE2E1, UBE2S.
VENTX is acted on by [activation, same complex, shared input] LEF1, TCF7L2.
VENTX is functionally linked, without direction, to [same reaction] EHMT1, EHMT2.